Organism: Homo sapiens
Source: UniProt family, family

Members (6):
CLIC1, CLIC2, CLIC3, CLIC4, CLIC5, CLIC6

Category: Chloride channel CLIC